Pathway figure: TLR2 and TLR4 signaling pathways and their interplay
Paper: TLR2 and TLR4 bridge physiological and pathological inflammation in the reproductive system. Alireza Mansouri, et al. Commun Biol. 2025;8(NA). PMC12228841, F5
Candidate Homo sapiens genes, from OCR of the figure and alias matching: TLR2, TLR1, MYD88, TLR6, IRAK1, IRAK4, TRAF6, TAB2, TAB3, TLR4

Caption: Both TLR2 and TLR4 utilize the MyD88-dependent signaling pathway, leading to the production of pro-inflammatory cytokines and inhibitors such as SOCS and A20. These inhibitors modulate MyD88 signaling and contribute to the regulation of the immune response. Additionally, TLR1 and TLR6 influence both the TLR2 and TLR4 systems, playing a role in their interplay and coordination. The figure has been created using BioRender.com software
